Organism: Rattus norvegicus
Source: CORUM
Cell line: brain
Purification: coimmunoprecipitation
Reference: PMID 12067063

Subunits (4):
- Vti1a (vesicle transport through interaction with t-SNAREs 1A): Vesicle transport through interaction with t-SNAREs homolog 1A
- Vamp4 (vesicle-associated membrane protein 4): Vesicle-associated membrane protein 4
- Stx6 (syntaxin 6): Syntaxin-6
- Stx16 (syntaxin 16): Stx16 protein

Complex: SNARE complex (Vamp4, Stx6, Stx16, Vti1a)
SNARE (N-ethylmaleimide-sensitive factor attachment protein receptor) complexes are responsible for membrane fusion in the secretory pathway.This complex may have a role in synaptic vesicle biogenesis or recycling.
Functions: membrane budding; vesicle organization; synaptic vesicle recycling; retrograde transport, vesicle recycling within Golgi
